Organism: Homo sapiens
Source: CORUM
Cell line: brain
Purification: coimmunoprecipitation
Reference: PMID 10428084

Subunits (1):
- KCNA2 (potassium voltage-gated channel subfamily A member 2): Potassium voltage-gated channel subfamily A member 2

Complex: KCNA2 homooligomer
Functions: voltage-gated potassium channel activity; potassium ion transport; voltage-gated potassium channel complex; potassium ion transmembrane transport
Drugs: Fampridine (4-aminopyridine) inhibits activity of KCNA2 in human cells (PMID:34516822). Guanidine blocks KCNA2 homomer activity (PMID:21926190).
